MNXR172918: aerobic carbon monoxide dehydrogenase

Reaction: ubiquinone-1 + CO + H2O = ubiquinol-2 + CO2
Not balanced or not checked.
EC numbers: 1.2.5.3 (aerobic carbon monoxide dehydrogenase)

The same reaction in each source database:
- SABIO-RK 15145: H2O + Carbon monoxide + Ubiquinone-1 = CO2 + Ubiquinol
